Triamcinolone Acetonide
Bos taurus, Comparative Toxicogenomics Database, MeSH D014222

Interactions in context:
- Triamcinolone Acetonide results in increased cleavage of and results in increased activity of and affects the localization of SERPINB1 protein modified form (PMID 25447644)

Effects on cell and tissue processes:
- Triamcinolone Acetonide results in increased positive regulation of cell death, in Retina, Microvessels, Endothelial Cells (PMID 25447644)
